MNXR198100: archaeal arginyl aminopeptidase

Reaction: N-terminal L-arginyl-L-alpha-amino acid residue + H2O = N-terminal L-alpha-amino-acid residue + L-arginine
Mass and charge balanced.
EC numbers: 3.4.11.27 (archaeal arginyl aminopeptidase); 3.4.11.6 (aminopeptidase B)

The same reaction in each source database:
- MetaCyc 3.4.11.6-RXN: a peptide with an N-terminal L-arginine + H2O => L-arginine + a peptide
- MetaCyc RXN-23973: a [protein] with an N-terminal L-arginine + H2O => L-arginine + a peptide
